RHEA:82191: resveratrol 4'-O-methyltransferase

Enzyme classification: EC 2.1.1.399, resveratrol 4'-O-methyltransferase
Equation: piceatannol + S-adenosyl-L-methionine = rhapontigenin + S-adenosyl-L-homocysteine + H(+)
Participants:
- piceatannol: CHEBI:28814; formula C14H12O4, charge 0; SMILES Oc1cc(O)cc(/C=C/c2ccc(O)c(O)c2)c1
- S-adenosyl-L-methionine [S-adenosyl-L-methionine zwitterion]: CHEBI:59789; formula C15H23N6O5S, charge 1; SMILES C[S+](CC[C@H]([NH3+])C(=O)[O-])C[C@H]1O[C@@H](n2cnc3c(N)ncnc32)[C@H](O)[C@@H]1O
- rhapontigenin: CHEBI:174376; formula C15H14O4, charge 0; SMILES COc1ccc(/C=C/c2cc(O)cc(O)c2)cc1O
- S-adenosyl-L-homocysteine [S-adenosyl-L-homocysteine zwitterion]: CHEBI:57856; formula C14H20N6O5S, charge 0; SMILES Nc1ncnc2c1ncn2[C@@H]1O[C@H](CSCC[C@H]([NH3+])C(=O)[O-])[C@@H](O)[C@H]1O
- H(+) [hydron]: CHEBI:15378; formula H, charge 1; SMILES [H+]
Reaction SMILES (left to right): OC1=CC(O)=CC(/C=C/C2=CC=C(O)C(O)=C2)=C1.C[S+](CC[C@H]([NH3+])C(=O)[O-])C[C@H]1O[C@@H](N2C=NC3=C2N=CN=C3N)[C@H](O)[C@@H]1O>>COC1=C(O)C=C(/C=C/C2=CC(O)=CC(O)=C2)C=C1.NC1=NC=NC2=C1N=CN2[C@@H]1O[C@H](CSCC[C@H]([NH3+])C(=O)[O-])[C@@H](O)[C@H]1O.[H+]
Status: approved, chemically balanced.

Enzymes curated in Swiss-Prot (1 proteins, 1 organisms):
- Acorus calamus (Sweet flag): OMT1, Resveratrol 4'-O-methyltransferase (A0A5A4PXL6; physiological direction left-to-right; experimental; PMID:30471982)

Literature: PMID:30471982
